Drug: Brivanib alaninate (JAN/USAN/INN)
KEGG drug D08878

Properties:
- Formula: C22H24FN5O4
- Exact mass: 441.1812
- Mol weight: 441.4555

Efficacy:
- Antineoplastic, Angiogenesis inhibitor, Receptor tyrosine kinase inhibitor

Targets:
- VEGFR2 (KDR)
- FGFR1 (CD331)

Pathways of the targets:
- MAPK signaling pathway (hsa04010)
- PI3K-Akt signaling pathway (hsa04151)
- VEGF signaling pathway (hsa04370)

Interactions:
- Drug interaction

Class:
- Antineoplastic
- DG01918  Tyrosine kinase inhibitor
- DG01917  Receptor tyrosine kinase inhibitor

Classification:
- Drug groups > Antineoplastic > DG01918  Tyrosine kinase inhibitor > DG01917  Receptor tyrosine kinase inhibitor > DG01373  Brivanib
- Target-based classification of drugs > Protein kinases > Receptor tyrosine kinases (RTK) > FGFR family > FGFR1 (CD331)
- Target-based classification of drugs > Protein kinases > Receptor tyrosine kinases (RTK) > VEGFR family > VEGFR2 (KDR)

Comment:
- Chemical structure group: DG01373

Cross-references:
- CAS: 649735-63-7
- PubChem: 96025561
- ChEBI: 167656
- LigandBox: D08878
